Organism: Homo sapiens
Source: miRTarBase
Content: experimentally tested microRNA to target interactions; genes are those of the organism named

Weak evidence from HITS-CLIP, PMID 19536157 (14):
AMOTL2, BMPR2, CAPRIN1, CD44, F9, FGF1, GPR75, HSPA4, MSANTD3-TMEFF1, PALM2AKAP2, SLC15A4, TBC1D16, TMEFF1, TMEM218

Weak evidence from HITS-CLIP, PMID 23313552 (3):
TFRC, PURB, TM4SF1

Weak evidence from HITS-CLIP, PMID 23824327 (26):
KCNK5 SYAP1 COL4A4 CCDC171 NECTIN4 OLA1 USP37 CKAP2L DCP2 SLC26A9 SNAP47 FAM53B AP3B1 WT1 CHCHD7 APP GGCX MYADM COX7A2L FAM153B POU2F1 PAN2 EIF2S1 MRRF CD209
CEMIP2

Weak evidence from HITS-CLIP, PMID 24906430 (1):
ATP9A

Weak evidence from PAR-CLIP, PMID 20371350 (8):
- GXYLT2 (glucoside xylosyltransferase 2)
- RPL36A-HNRNPH2 (RPL36A-HNRNPH2 readthrough)
- ITGA9 (integrin subunit alpha 9)
- BUB3 (BUB3 mitotic checkpoint protein)
- DIPK1A (divergent protein kinase domain 1A)
- GDNF (glial cell derived neurotrophic factor)
- NUP50 (nucleoporin 50)
- TFAP2A (transcription factor AP-2 alpha)

Weak evidence from PAR-CLIP, PMID 21572407 (17):
- GFPT1 (glutamine--fructose-6-phosphate transaminase 1)
- PMEPA1 (prostate transmembrane protein, androgen induced 1)
- GATA6 (GATA binding protein 6)
- YIPF6 (Yip1 domain family member 6)
- MAP3K5 (mitogen-activated protein kinase kinase kinase 5)
- FOXC1 (forkhead box C1)
- LCLAT1 (lysocardiolipin acyltransferase 1)
- PURA (purine rich element binding protein A)
- ISOC1 (isochorismatase domain containing 1)
- PPP2CB (protein phosphatase 2 catalytic subunit beta)
- TBL1XR1 (TBL1X/Y related 1)
- MB21D2 (Mab-21 domain containing 2)
- RRS1 (regulator of ribosome synthesis 1)
- EIF3H (eukaryotic translation initiation factor 3 subunit H)
- RTL6 (retrotransposon Gag like 6)
- SUMO2 (small ubiquitin like modifier 2)
- YRDC (yrdC N6-threonylcarbamoyltransferase domain containing)

Weak evidence from PAR-CLIP, PMID 22012620 (16):
- CDK6 (cyclin dependent kinase 6)
- CLOCK (clock circadian regulator)
- CNBP (CCHC-type zinc finger nucleic acid binding protein)
- COL4A3 (collagen type IV alpha 3 chain)
- DHX33 (DEAH-box helicase 33)
- DUSP4 (dual specificity phosphatase 4)
- HES2 (hes family bHLH transcription factor 2)
- INIP (INTS3 and NABP interacting protein)
- JAKMIP2 (janus kinase and microtubule interacting protein 2)
- LSAMP (limbic system associated membrane protein)
- SAR1A (secretion associated Ras related GTPase 1A)
- TFCP2L1 (transcription factor CP2 like 1)
- TGOLN2 (trans-golgi network protein 2)
- TNRC6A (trinucleotide repeat containing adaptor 6A)
- ZMYM1 (zinc finger MYM-type containing 1)
- ZNF134 (zinc finger protein 134)

Weak evidence from PAR-CLIP, PMID 22100165 (8):
CCNT2, PLCG1, SCRN1, HSPA9, EML6, FPGT, BTBD7, LLPH

Weak evidence from PAR-CLIP, PMID 23446348 (5):
HOXA5 CTC1 PER1 ZNF793 TFDP1

Weak evidence from PAR-CLIP, PMID 23592263 (6):
TMOD3, FNDC3A, PRR14L, HMGB1, TYRP1, PIK3C2B

Weak evidence from PAR-CLIP, PMID 24398324 (2):
- EPHA2 (EPH receptor A2)
- XPO4 (exportin 4)

Weak evidence from PAR-CLIP, PMID 26701625 (1):
GRK2

Weak evidence from PAR-CLIP, PMID 27292025 (3):
CLDN12, IPO7, SPATA2

microRNA: hsa-miR-302d-5p
